Reaction: H+ + NADPH + 2-Nitrobenzaldehyde <-> NADP+ + 2-Nitrobenzyl alcohol (SABIO-RK)

Homo sapiens: carbonyl reductase (NADPH) (EC 1.1.1.184), CBR1 (P16152). Source: Expression, crystallization and preliminary crystallographic analysis of human carbonyl reductase (PMID 7990149).
  - NADPH + H+ + 2-Nitrobenzaldehyde => NADP+ + 2-Nitrobenzyl alcohol; tissue placenta; rate law Michaelis-Menten; recombinant; pH 7; kcat 6.6 s^-1, concentration(NADPH) 5e-05 M, Km(2-Nitrobenzaldehyde) 0.0008 M
Homo sapiens: alcohol dehydrogenase (NADP+) (EC 1.1.1.2).
  - NADPH + 2-Nitrobenzaldehyde + H+ => NADP+ + 2-Nitrobenzyl alcohol; rate law Michaelis-Menten; recombinant; pH 7, 25 °C; kcat 1.583 ± 0.1167 s^-1, Km(2-Nitrobenzaldehyde) 0.00106 ± 0.00013 M, kcat/Km(2-Nitrobenzaldehyde) 1500 M^-1 s^-1, concentration(NADPH) 0.0002 M
  - NADPH + 2-Nitrobenzaldehyde + H+ => NADP+ + 2-Nitrobenzyl alcohol; rate law Michaelis-Menten; recombinant; pH 7, 25 °C; kcat/Km(2-Nitrobenzaldehyde) 833.3 M^-1 s^-1, Km(2-Nitrobenzaldehyde) 5.4e-05 ± 4e-06 M, kcat 0.05 ± 0.001667 s^-1, concentration(NADPH) 0.0002 M
Homo sapiens: 3alpha-hydroxysteroid dehydrogenase (A-specific) (EC 1.1.1.213), AKR1C2 (P52895). Source: Structural and functional comparison of two human liver dihydrodiol dehydrogenases associated with 3 alpha-hydroxysteroid dehydrogenase activity (PMID 1554355).
  - NADPH + H+ + 2-Nitrobenzaldehyde => 2-Nitrobenzyl alcohol + NADP+; tissue liver; rate law Michaelis-Menten; pH 7.4, 25 °C; concentration(NADPH) 0.0001 M, kcat 0.05333 s^-1, Km(2-Nitrobenzaldehyde) 6e-07 M
Homo sapiens: 3alpha-hydroxysteroid dehydrogenase (B-specific) (EC 1.1.1.50), AKR1C4 (P17516). Source: Structural and functional comparison of two human liver dihydrodiol dehydrogenases associated with 3 alpha-hydroxysteroid dehydrogenase activity (PMID 1554355).
  - NADPH + 2-Nitrobenzaldehyde + H+ => NADP+ + 2-Nitrobenzyl alcohol; tissue liver; rate law Michaelis-Menten; pH 7.4, 25 °C; kcat 0.1833 s^-1, concentration(NADPH) 0.0001 M, Km(2-Nitrobenzaldehyde) 1.1e-06 M
Homo sapiens: Succinic semialdehyde reductase (EC 1.1.1.n11).
  - NADPH + H+ + 2-Nitrobenzaldehyde => NADP+ + 2-Nitrobenzyl alcohol; rate law Michaelis-Menten; recombinant; pH 6.7, 25 °C; concentration(2-Nitrobenzaldehyde) 0.00024 to 0.024 M, Km(2-Nitrobenzaldehyde) 0.00243 ± 0.00032 M, concentration(NADPH) 0.0002 M, kcat/Km(2-Nitrobenzaldehyde) 0.075 ± 166.7 M^-1 s^-1, kcat 1.817 ± 0.1333 s^-1
Homo sapiens: Succinic semialdehyde reductase (EC 1.1.1.n11), AKR7A2 (O43488). Source: Characterisation of a novel mouse liver aldo-keto reductase AKR7A5 (PMID 12123834).
  - H+ + NADPH + 2-Nitrobenzaldehyde => NADP+ + 2-Nitrobenzyl alcohol; tissue liver
  values for wildtype, pH 6.6, 25.0 °C: kcat/Km(2-Nitrobenzaldehyde) 1038 M^-1 s^-1
Mus musculus: 3alpha-hydroxysteroid dehydrogenase (B-specific) (EC 1.1.1.50). Source: Purification and characterization of NADP+-dependent 3 alpha-hydroxysteroid dehydrogenase from mouse liver cytosol (PMID 3170514).
  - NADPH + H+ + 2-Nitrobenzaldehyde => 2-Nitrobenzyl alcohol + NADP+; tissue liver; rate law Michaelis-Menten; pH 7, 25 °C; Km(2-Nitrobenzaldehyde) 0.0002 M, Vmax 6.5e-05 mol s^-1 g^-1, Vmax/Km(2-Nitrobenzaldehyde) 0.325 katal M^-1 g^-1, concentration(NADPH) 7.5e-05 M
Mus musculus: Succinic semialdehyde reductase (EC 1.1.1.n11), Akr7a2 (Q8CG76). Source: Characterisation of a novel mouse liver aldo-keto reductase AKR7A5 (PMID 12123834).
  - NADPH + 2-Nitrobenzaldehyde + H+ => 2-Nitrobenzyl alcohol + NADP+; tissue liver; rate law Michaelis-Menten; recombinant; pH 6.6, 25 °C; concentration(2-Nitrobenzaldehyde) 0.00023 to 0.00276 M, concentration(NADPH) 0.0002 M, Km(2-Nitrobenzaldehyde) 0.00046 ± 0.00014 M, kcat 1.25 ± 0.1833 s^-1, kcat/Km(2-Nitrobenzaldehyde) 2717 M^-1 s^-1, concentration(unknown compound) 0.01 mg/ml
Rattus norvegicus: Oxidoreductases (EC 1).
  - 2-Nitrobenzaldehyde + NADPH + H+ => 2-Nitrobenzyl alcohol + NADP+; rate law Michaelis-Menten; recombinant; pH 6.7, 25 °C; kcat/Km(2-Nitrobenzaldehyde) 0.075 ± 1667 M^-1 s^-1, concentration(NADPH) 0.0002 M, kcat 8.167 ± 0.08333 s^-1, Km(2-Nitrobenzaldehyde) 0.0011 ± 2.1e-05 M, concentration(2-Nitrobenzaldehyde) 0.00011 to 0.011 M
Rattus norvegicus: Succinic semialdehyde reductase (EC 1.1.1.n11), Akr7a3 (P38918). Source: Characterisation of a novel mouse liver aldo-keto reductase AKR7A5 (PMID 12123834).
  - H+ + 2-Nitrobenzaldehyde + NADPH => NADP+ + 2-Nitrobenzyl alcohol; tissue liver; kcat/Km(2-Nitrobenzaldehyde) 2333 M^-1 s^-1, concentration(NADPH) 0.0002 M, concentration(Enzyme) 0.01 mg/ml
Schizosaccharomyces pombe: pyridoxine 4-dehydrogenase (EC 1.1.1.65).
  - NADPH + H+ + 2-Nitrobenzaldehyde => 2-Nitrobenzyl alcohol + NADP+; rate law Michaelis-Menten; pH 7.5, 37 °C; concentration(NADPH) 0.0002 M, Km(2-Nitrobenzaldehyde) 9.6e-05 ± 9e-06 M, kcat/Km(2-Nitrobenzaldehyde) 5833 M^-1 s^-1, kcat 0.56 s^-1